Functional characterization of nine critical genes encoding rate-limiting enzymes in the flavonoid biosynthesis of the medicinal herb Grona styracifolia
Functional characterization of nine critical genes encoding rate-limiting enzymes in the flavonoid biosynthesis of the medicinal herb Grona styracifolia. Chunzhu Xie, et al. BMC Plant Biol. 2023;23:299. PMC10239141, F1

Predicted biosynthetic pathway of flavonoids in Grona styracifolia. The yellow arrow indicates the major pathway for flavones C-glycosides in Grona styracifolia
